Reaction: 4alpha-carboxy-4beta,14alpha-dimethyl-9beta,19-cyclo-5alpha-cholest-24-en-3beta-ol + FERROCYTOCHROME-B5 + NAD(+) + H2O = 4alpha-formyl,4beta,14alpha-dimethyl-9beta,19-cyclo-5alpha-cholest-24-en-3beta-ol + NADH + FERRICYTOCHROME-B5 + O2
Not balanced or not checked.
Compounds:
- 4alpha-carboxy-4beta,14alpha-dimethyl-9beta,19-cyclo-5alpha-cholest-24-en-3beta-ol (MNXM10244; chebi:142846), C30H47O3, charge -1, SMILES CC(C)=CCC[C@@H](C)[C@H]1CC[C@@]2(C)[C@@H]3CC[C@H]4[C@](C)(C(=O)[O-])[C@@H](O)CC[C@@]45C[C@@]35CC[C@]12C
- FERROCYTOCHROME-B5 (MNXM726613; seedM:cpd27031), C34H30FeN4O4*, charge -2, SMILES [*][Fe-2]123N4C5=CC6=C(C=C)C(C)=C(C=C7C(C)=C(CCC(=O)[O-])C(=[N+]71)[CH+]C1=C(CCC(=O)[O-])C(C)=C(C=C4C(C=C)=C5C)N12)N63
- NAD(+) (MNXM8; chebi:57540), C21H26N7O14P2, charge -1, SMILES NC(=O)C1=CC=C[N+]([C@@H]2O[C@H](COP(=O)([O-])OP(=O)([O-])OC[C@H]3O[C@@H](N4C=NC5=C4N=CN=C5N)[C@H](O)[C@@H]3O)[C@@H](O)[C@H]2O)=C1
- H2O (WATER; mnx:WATER), H2O, charge 0, SMILES [H]O[H]
- 4alpha-formyl,4beta,14alpha-dimethyl-9beta,19-cyclo-5alpha-cholest-24-en-3beta-ol (MNXM10251; seedM:cpd23639), C30H48O2, charge 0, SMILES CC(C)=CCC[C@@H](C)[C@H]1CC[C@@]2(C)[C@@H]3CC[C@@H]4C5(CC[C@H](O)[C@@]4(C)C=O)CC35CC[C@]12C
- NADH (MNXM10; chebi:57945), C21H27N7O14P2, charge -2, SMILES NC(=O)C1=CN([C@@H]2O[C@H](COP(=O)([O-])OP(=O)([O-])OC[C@H]3O[C@@H](N4C=NC5=C4N=CN=C5N)[C@H](O)[C@@H]3O)[C@@H](O)[C@H]2O)C=CC1
- FERRICYTOCHROME-B5 (MNXM726595; seedM:cpd27029), C34H30FeN4O4*, charge -1, SMILES [*][Fe-]123N4C5=CC6=C(C=C)C(C)=C(C=C7C(C)=C(CCC(=O)[O-])C(=[N+]71)[CH+]C1=C(CCC(=O)[O-])C(C)=C(C=C4C(C=C)=C5C)N12)N63
- O2 (MNXM735438; chebi:15379), O2, charge 0, SMILES O=O

The same reaction in each source database:
- ModelSEED: NADH + O2 + 4alpha-formyl,4beta,14alpha-dimethyl-9beta,19-cyclo-5alpha-cholest-24-en-3beta-ol + FERRICYTOCHROME-B5 = H2O + NAD + 4alpha-carboxy,4beta,14alpha-dimethyl-9beta,19-cyclo-5alpha-cholest-24-en-3beta-ol + FERROCYTOCHROME-B5

Names: RXN-11948.c
EC numbers: 1.14.13.-
Source identifiers: ModelSEED rxn22258
MetaNetX MNXR176223
